An enzyme class
Reactions measured:
- NAD+ + L-Serine <-> NADH + H+ + L-2-Amino-3-oxopropionate
- NAD+ + L-Threonine <-> NADH + H+ + 2-Amino-acetoacetate
- NADH + H+ + 3-Hydroxypyruvate <-> NAD+ + Glycerate
- NAD+ + Methyl-2,2-dimethyl-3-hydroxypropionate <-> NADH + H+ + Methyl-2,2-dimethyl-3-oxopropanoate

EC 1.1.1.387, L-serine 3-dehydrogenase (NAD+) (SABIO-RK enzyme)
Other names: NAD+-dependent L-serine dehydrogenase
Class: Oxidoreductases > Acting on the CH-OH group of donors > With NAD(+) or NADP(+) as acceptor